EC 3.2.1.51: alpha-L-fucosidase (BRENDA) (part 2 of 8)
Reaction: an alpha-L-fucoside + H2O = L-fucose + an alcohol
Purification in Homo sapiens: to homogeneity, affinity chromatography [Piesecki 1992, DiCioccio 1982, Kress 1980, Turner 1979]; to homogeneity, two forms: alpha-fucosidase I and II, affinity chromatography [Chien 1980]; to homogeneity, affinity chromatography, isoelectric focusing, 2 forms, alpha-L-fucosidase A and B [Di Matteo 1976]; to homogeneity, 2step affinity chromatography [Alhadeff 1975]; near homogeneity, 1step affinity chromatography [Alhadeff 1974]; by ion-exchange chromatography, more than 95% homogeneity [Ho 2006]; 33fold [Liu 2009a]
Application in Homo sapiens: medicine (the differentiation of HT-29 colon cancer cells can be used as a model to study the alteration of the enzyme alpha-L-fucosidase during the progression of the tumoural processs) [Merino-Trigo 2002]; diagnostics (serum alpha-L-fucosidase is a useful marker in the diagnosis of hepatocellular carcinoma. The assay has high sensitivity and specificity. The procedure is simple, rapid, convenient, and can be adapted to automated clinical analyzers for use in large scale screening for early diagnosis of hepatocellular carcinoma) [Wang 2004]; medicine (has a role in the intimate species signature interactions between sperm and oocyte. Relevance for reproductive function in nature or in assisted reproductive technologies) [Venditti 2007]; medicine (progression-free survival significantly longer in high FUCA activity group than in low FUCA activity group, not correlated to clinical response to trastuzumab but maybe useful as biomarker for predicting progression-free survival for trastuzumab treatment, serum FUCA activity correlates with early detection in hepatocellular carcinoma) [Matsumoto 2009]; medicine (may be useful as a biomarker for predicting the progression-free survival of for trastuzumab treatment) [Matsumoto 2009]; medicine (gastric cancer cells infected with Helicobacter pylori secrete isoform Fuc2A. Fuc2A is essential for Helicobacter pylori adhesion, in particular to the gastric cancer- and duodenal ulcer-specific strains. FUCA2 significantly enhances the expression of Lewis x antigen in Helicobacter pylori, which is critical for bacterial cell adhesion in the pathogenesis and defense strategy to escape host surveillance) [Liu 2009b]; medicine (the enzyme is an indicator of poor prognosis for patients with advanced-stage triple-negative breast cancer) [Cheng 2015]; diagnostics (alpha-L-fucosidase is a valuable diagnostic biomarker for hepatocellular carcinoma. An ultrasensitive plasmonic biosensor converts plasmonic absorption to electrical current in order to detect alpha-L-fucosidase and cardiac troponin I using whole human blood in a real-time and parallel fashion. The detection limit is calculated to be 0.016 U/L for alpha-L-fucosidase and 0.015 ng/mL for cardiac troponin I, respectively. The developed biosensor exhibits a promising application for the prediction of cancers and many other diseases) [Han 2018]; diagnostics (combined detection of the three tumor markers, serum alpha-L-fucosidase, alpha-fetoprotein and thymidine kinase 1 can play a complementary role in the diagnosis of hepatocellular carcinoma, and can significantly improve the sensitivity for the diagnosis of hepatocellular carcinoma) [Zhang 2015]
Names used in Homo sapiens: serum AFU [Wang 2004]; serum alpha-L-fucosidase [Wang 2004]; AFU [Li 2006]; alpha-L-fucosidase I [Osanjo 2007]; Alpha-L-fucoside fucohydrolase [Osanjo 2007, Ali 2008]; Fuca1 [Osanjo 2007, Cheng 2015]; alpha-L-fucosidase [Liu 2009a, Venditti 2008, Matsumoto 2009]; h-Fuc [Liu 2009a]; acid hydrolase [Ali 2008]; alpha-L-fucosidase (ALF) [Ali 2008]; alpha-L fucosidase [Matsumoto 2009]; FucA [Matsumoto 2009]; Fuca2 [Liu 2009b]; alpha-L-fucosidase 1 [Cheng 2015]

Protein in Thermotoga maritima: TM_0306 (Q9WYE2) [Tarling 2003, Liu 2009a]; studied in [Sulzenbacher 2004, Ho 2006, Cobucci-Ponzano 2008, Wu 2010, Guzman-Rodriguez 2018]; TM_0306 (Q9WYE2) (TM_0306 (Q9WYE2): alpha-L-fucosidase, putative) [Osanjo 2007]; TM_0306 (Q9WYE2) (alpha-L-fucosidase, putative; comparative and phylogenetic analysis of alpha-L-fucosidase genes) [Intra 2007]
Substrates and products in Thermotoga maritima: 2-deoxy-2-fluoro-alpha-L-fucosyl fluoride + H2O -> fluoride + 2-deoxy-2-fluoro-alpha-L-fucose [Tarling 2003]; alpha-L-fucosyl fluoride + H2O -> alpha-L-fucose + fluoride [Tarling 2003, Sulzenbacher 2004]; alpha-L-fucosyl fluoride + H2O -> fluoride + alpha-L-fucose [Tarling 2003]; p-nitrophenyl alpha-L-fucoside + H2O -> p-nitrophenol + alpha-L-fucose [Tarling 2003, Sulzenbacher 2004]; 4-methylumbelliferyl alpha-L-fucopyranoside + H2O -> 4-methylumbelliferone + alpha-L-fucose [Ho 2006]; p-nitrophenyl-alpha-L-fucopyranoside + H2O -> p-nitrophenol + alpha-L-fucose [Ho 2006]; 4-nitrophenyl alpha-L-fucoside + H2O -> 4-nitrophenol + alpha-L-fucose [Osanjo 2007]; 4-nitrophenyl-alpha-L-fucopyranoside + H2O -> 4-nitrophenol + alpha-L-fucose [Osanjo 2007]; the wild-type enzyme catalyzes oligosaccharide synthesis by transfer of a fucosyl residue from a 4-nitrophenyl-fucoside donor to 4-nitrophenyl-fucoside (self-condensation) with alpha-(1,3) regioselectivity or 4-nitrophenyl-galactoside (transglycosylation) with alpha-(1,2) regioselectivity at low yields (7%) [Osanjo 2007]; p-nitrophenyl-alpha-L-fucoside + H2O -> L-fucose + p-nitrophenol (the enzyme has low transglycosylation properties) [Osanjo 2007]; behaviour of the catalytic residues is different from that of Sulfolobus solfataricus alpha-fuc [Cobucci-Ponzano 2008]; 4-nitrophenyl-alpha-L-fucoside + H2O -> 4-nitrophenol + alpha-L-fucose [Guzman-Rodriguez 2018]; in the synthesis of fucosylated oligosaccharides using 4-nitrophenyl-fucose as donor substrate and lactose as acceptor, the presence of 1.1 M CaCl2 favors the rate of transfucosylation, and improves the yield of synthesis duplicating and triplicating it with lactose concentrations of 58 mM and 146 mM, respectively. CaCl2 does not significatively affect hydrolysis rate in these reactions. The combination of the activating effect of CaCl2, the decrement in water activity and lactose concentration has a synergistic effect favoring the synthesis of fucosylated oligosaccharides [Guzman-Rodriguez 2018]
Metals and ions in Thermotoga maritima: the addition of calcium, magnesium, cobalt, manganese, nickel, and zinc at 10 mM concentrations does not increase enzymatic rates [Tarling 2003]; CaCl2 (the hydrolytic activity displays a maximum increase of 138% in the presence of 1.1 M NaCl. The hydrolytic activity is higher when using CaCl2 compared to NaCl. In the synthesis of fucosylated oligosaccharides using 4-nitrophenyl-fucose as donor substrate and lactose as acceptor, the presence of 1.1 M CaCl2 favors the rate of transfucosylation, and improves the yield of synthesis duplicating and triplicating it with lactose concentrations of 58 mM and 146 mM, respectively. CaCl2 does not significatively affect hydrolysis rate in these reactions. The combination of the activating effect of CaCl2, the decrement in water activity and lactose concentration has a synergistic effect favoring the synthesis of fucosylated oligosaccharides) [Guzman-Rodriguez 2018]; NaCl (the hydrolytic activity displays a maximum increase of 67% in the presence of 0.8 M NaCl) [Guzman-Rodriguez 2018]
Activators (+) in Thermotoga maritima: azide (increases the rate of substrate cleavage in depending of azide concentration) [Tarling 2003]; formate (increases the rate of substrate cleavage in depending of azide concentration) [Tarling 2003]; methanol (linear increase in enzyme-catalyzed cleavage of p-nitrophenyl alpha-L-fucoside and fucosyl fluoride) [Tarling 2003]; NaCl (small positive effect) [Tarling 2003]
Inhibitors (-) in Thermotoga maritima: p-nitrophenyl alpha-L-fucoside (substrate inhibition at high concentration) [Tarling 2003]; fuconojirimycin (majority of C1-substituted fuconojirimycins are slow tight-binding inhibitors of the Thermotoga enzyme, Tyr64 and Tyr267 are critically involved in closely interacting with the aglycon of inhibitors) [Ho 2006]; (2R,3R,4R,5R,6S)-2-(aminomethyl)-6-methylpiperidine-3,4,5-triol (fuconojirimycin derivative, time dependent, slow-binding inhibition) [Wu 2010]; (2S,3R,4S,5R)-2-(propan-2-yl)piperidine-3,4,5-triol (fuconojirimycin derivative, time dependent, slow-binding inhibition) [Wu 2010]; (2S,3R,4S,5R)-2-benzylpiperidine-3,4,5-triol (fuconojirimycin derivative, time dependent, slow-binding inhibition) [Wu 2010]; 2-(1H-indol-3-yl)-N-[[(2R,3R,4R,5R,6S)-3,4,5-trihydroxy-6-methylpiperidin-2-yl]methyl]acetamide (fuconojirimycin derivative, time dependent, slow-binding inhibition) [Wu 2010]; 2-cyclopentyl-2-phenyl-N-[[(2R,3R,4R,5R,6S)-3,4,5-trihydroxy-6-methylpiperidin-2-yl]methyl]acetamide (fuconojirimycin derivative, time dependent, slow-binding inhibition) [Wu 2010]; 3-(1H-indol-3-yl)-N-[[(2R,3R,4R,5R,6S)-3,4,5-trihydroxy-6-methylpiperidin-2-yl]methyl]propanamide (fuconojirimycin derivative, time dependent, slow-binding inhibition) [Wu 2010]; N-[[(2R,3R,4R,5R,6S)-3,4,5-trihydroxy-6-methylpiperidin-2-yl]methyl]-1-benzofuran-2-carboxamide (fuconojirimycin derivative, time dependent, slow-binding inhibition) [Wu 2010]; N-[[(2R,3R,4R,5R,6S)-3,4,5-trihydroxy-6-methylpiperidin-2-yl]methyl]-1H-indole-3-carboxamide (fuconojirimycin derivative, time dependent, slow-binding inhibition) [Wu 2010]; N-[[(2R,3R,4R,5R,6S)-3,4,5-trihydroxy-6-methylpiperidin-2-yl]methyl]acetamide [Wu 2010]
Ki in Thermotoga maritima: 0.64 mM for p-nitrophenyl alpha-L-fucoside (pH 5.0, 60°C) [Tarling 2003]; 0.0000163 mM for (2R,3R,4R,5R,6S)-2-(aminomethyl)-6-methylpiperidine-3,4,5-triol [Wu 2010]; 0.000105 mM for 3-(1H-indol-3-yl)-N-[[(2R,3R,4R,5R,6S)-3,4,5-trihydroxy-6-methylpiperidin-2-yl]methyl]propanamide [Wu 2010]; 0.000427 mM for N-[[(2R,3R,4R,5R,6S)-3,4,5-trihydroxy-6-methylpiperidin-2-yl]methyl]-1H-indole-3-carboxamide [Wu 2010]; 0.000441 mM for N-[[(2R,3R,4R,5R,6S)-3,4,5-trihydroxy-6-methylpiperidin-2-yl]methyl]-1-benzofuran-2-carboxamide [Wu 2010]; 0.000475 mM for 2-(1H-indol-3-yl)-N-[[(2R,3R,4R,5R,6S)-3,4,5-trihydroxy-6-methylpiperidin-2-yl]methyl]acetamide [Wu 2010]; 0.001 mM for 2-cyclopentyl-2-phenyl-N-[[(2R,3R,4R,5R,6S)-3,4,5-trihydroxy-6-methylpiperidin-2-yl]methyl]acetamide [Wu 2010]; 0.0045 mM for N-[[(2R,3R,4R,5R,6S)-3,4,5-trihydroxy-6-methylpiperidin-2-yl]methyl]acetamide [Wu 2010]; 0.005 mM for (2S,3R,4S,5R)-2-benzylpiperidine-3,4,5-triol [Wu 2010]; 0.006 mM for (2S,3R,4S,5R)-2-(propan-2-yl)piperidine-3,4,5-triol [Wu 2010]
KM in Thermotoga maritima: 0.032 mM for p-nitrophenyl alpha-L-fucoside (pH 5.0, 60°C) [Tarling 2003]; 0.034 mM for p-nitrophenyl alpha-L-fucoside (pH 5.0, 37°C) [Tarling 2003]; 0.23 mM for alpha-L-fucosyl fluoride (pH 5.0, 25°C) [Tarling 2003]; 2.1 mM for 2-deoxy-2-fluoro-alpha-L-fucosyl fluoride (pH 5.0, 60°C) [Tarling 2003]; 0.05 mM for p-nitrophenyl alpha-L-fucoside (pH 5.0, 37°C, wild-type enzyme) [Sulzenbacher 2004]; 0.075 mM for alpha-L-fucosyl fluoride (pH 5.0, 25°C, mutant E266A) [Sulzenbacher 2004]; 0.15 mM for alpha-L-fucosyl fluoride (pH 5.0, 25°C, wild-type enzyme) [Sulzenbacher 2004]; 2.1 mM for p-nitrophenyl alpha-L-fucoside (pH 5.0, 37°C, mutant E66A) [Sulzenbacher 2004]; 2.5 mM for alpha-L-fucosyl fluoride (pH 5.0, 25°C, mutant E66A) [Sulzenbacher 2004]; 0.02 mM for 4-nitrophenyl-alpha-L-fucopyranoside (40°C, wild-type enzyme) [Osanjo 2007]; 0.02 mM for 4-nitrophenyl alpha-L-fucoside (wild-type, at 40°C) [Osanjo 2007]; 0.06 mM for 4-nitrophenyl-alpha-L-fucopyranoside (40°C, mutant enzyme T264A/Y267F/L322P) [Osanjo 2007]; 0.06 mM for 4-nitrophenyl-alpha-L-fucopyranoside (70°C, mutant enzyme M210V/Y237H/T264A) [Osanjo 2007]; 0.06 mM for 4-nitrophenyl alpha-L-fucoside (mutant M210V/Y237H/T264A, at 70°C. Mutant T264A/Y267F/L322P, at 40°C) [Osanjo 2007]; 0.065 mM for 4-nitrophenyl-alpha-L-fucopyranoside (40°C, mutant enzyme T264A) [Osanjo 2007]; 0.065 mM for 4-nitrophenyl alpha-L-fucoside (mutant T264A, at 40°C) [Osanjo 2007]; 0.07 mM for 4-nitrophenyl-alpha-L-fucopyranoside (70°C, mutant enzyme T264A) [Osanjo 2007]; 0.07 mM for 4-nitrophenyl alpha-L-fucoside (mutant T264A, at 70°C) [Osanjo 2007]; 0.079 mM for 4-nitrophenyl-alpha-L-fucopyranoside (70°C, wild-type enzyme) [Osanjo 2007]; 0.079 mM for 4-nitrophenyl alpha-L-fucoside (wild-type, at 70°C) [Osanjo 2007]; 0.08 mM for 4-nitrophenyl-alpha-L-fucopyranoside (40°C, mutant enzyme G226S/Y237H/T264A/L322P) [Osanjo 2007]; 0.08 mM for 4-nitrophenyl alpha-L-fucoside (mutant G226S/Y237H/T264A/L322P, at 40°C) [Osanjo 2007]; 0.09 mM for 4-nitrophenyl-alpha-L-fucopyranoside (40°C, mutant enzyme G226S/T264A/Y267F/L322P) [Osanjo 2007]; 0.09 mM for 4-nitrophenyl-alpha-L-fucopyranoside (40°C, mutant enzyme M210V/Y237H/T264A/Y267F) [Osanjo 2007]; 0.09 mM for 4-nitrophenyl-alpha-L-fucopyranoside (40°C, mutant enzyme P196L/Y237H/Y267F) [Osanjo 2007]; 0.09 mM for 4-nitrophenyl alpha-L-fucoside (mutant G226S/T264A/Y267F/L322P, at 40°C) [Osanjo 2007]; 0.09 mM for 4-nitrophenyl alpha-L-fucoside (mutant M210V/Y237H/T264A/Y267F, at 40°C) [Osanjo 2007]
KM in Thermotoga maritima: 0.09 mM for 4-nitrophenyl alpha-L-fucoside (mutant P196L/Y237H/Y267F, at 40°C) [Osanjo 2007]; 0.1 mM for 4-nitrophenyl-alpha-L-fucopyranoside (40°C, mutant enzyme M210V/Y237H/T264A) [Osanjo 2007]; 0.1 mM for 4-nitrophenyl-alpha-L-fucopyranoside (70°C, mutant enzyme G226S/Y237H/T264A/L322P4) [Osanjo 2007]; 0.1 mM for 4-nitrophenyl-alpha-L-fucopyranoside (70°C, mutant enzyme P196L/Y237H/Y267F) [Osanjo 2007]; 0.1 mM for 4-nitrophenyl alpha-L-fucoside (mutant P196L/Y237H/Y267F and mutant G226S/Y237H/T264A/L322P, at 70°C. Mutant M210V/Y237H/T264A, at 40°C) [Osanjo 2007]; 0.13 mM for 4-nitrophenyl-alpha-L-fucopyranoside (40°C, mutant enzyme R147G/L322P) [Osanjo 2007]; 0.13 mM for 4-nitrophenyl alpha-L-fucoside (mutant R147G/L322P, at 40°C) [Osanjo 2007]; 0.14 mM for 4-nitrophenyl-alpha-L-fucopyranoside (40°C, mutant enzyme M210V/Y237H/T264A/Y267F/L322P) [Osanjo 2007]; 0.14 mM for 4-nitrophenyl-alpha-L-fucopyranoside (70°C, mutant enzyme M210V/Y237H/T264A/Y267F) [Osanjo 2007]; 0.14 mM for 4-nitrophenyl alpha-L-fucoside (mutant M210V/Y237H/T264A/Y267F, at 70°C) [Osanjo 2007]; 0.14 mM for 4-nitrophenyl alpha-L-fucoside (mutant M210V/Y237H/T264A/Y267F/L322P, at 40°C) [Osanjo 2007]; 0.19 mM for 4-nitrophenyl-alpha-L-fucopyranoside (40°C, mutant enzyme T264A/L322P) [Osanjo 2007]; 0.19 mM for 4-nitrophenyl alpha-L-fucoside (mutant T264A/L322P, at 40°C) [Osanjo 2007]; 0.23 mM for 4-nitrophenyl-alpha-L-fucopyranoside (70°C, mutant enzyme Y237H/Y267F/L322P) [Osanjo 2007]; 0.23 mM for 4-nitrophenyl alpha-L-fucoside (mutant Y237H/Y267F/L322P, at 70°C) [Osanjo 2007]; 0.25 mM for 4-nitrophenyl-alpha-L-fucopyranoside (70°C, mutant enzyme M210V/Y237H/T264A/Y267F/L322P) [Osanjo 2007]; 0.25 mM for 4-nitrophenyl-alpha-L-fucopyranoside (70°C, mutant enzyme T264A/L322P) [Osanjo 2007]; 0.25 mM for 4-nitrophenyl alpha-L-fucoside (mutant T264A/L322P7 and mutant M210V/Y237H/T264A/Y267F/L322P, at 70°C) [Osanjo 2007]; 0.28 mM for 4-nitrophenyl-alpha-L-fucopyranoside (70°C, mutant enzyme R147G/L322P) [Osanjo 2007]; 0.28 mM for 4-nitrophenyl alpha-L-fucoside (mutant R147G/L322P, at 70°C) [Osanjo 2007]; 0.29 mM for 4-nitrophenyl-alpha-L-fucopyranoside (40°C, mutant enzyme Y237H/Y267F/L322P) [Osanjo 2007]; 0.29 mM for 4-nitrophenyl alpha-L-fucoside (mutant Y237H/Y267F/L322P, at 40°C) [Osanjo 2007]; 0.3 mM for 4-nitrophenyl-alpha-L-fucopyranoside (70°C, mutant enzyme G226S/T264A/Y267F/L322P) [Osanjo 2007]; 0.3 mM for 4-nitrophenyl alpha-L-fucoside (mutant G226S/T264A/Y267F/L322P, at 70°C) [Osanjo 2007]
KM in Thermotoga maritima: 0.31 mM for 4-nitrophenyl-alpha-L-fucopyranoside (70°C, mutant enzyme T264A/Y267F/L322P) [Osanjo 2007]; 0.31 mM for 4-nitrophenyl alpha-L-fucoside (mutant T264A/Y267F/L322P, at 70°C) [Osanjo 2007]
kcat in Thermotoga maritima: 0.047 s-1 for 2-deoxy-2-fluoro-alpha-L-fucosyl fluoride (pH 5.0, 60°C) [Tarling 2003]; 2.9 s-1 for alpha-L-fucosyl fluoride (pH 5.0, 25°C) [Tarling 2003]; 5.4 s-1 for p-nitrophenyl alpha-L-fucoside (pH 5.0, 37°C) [Tarling 2003]; 9.1 s-1 for p-nitrophenyl alpha-L-fucoside (pH 5.0, 60°C) [Tarling 2003]; 0.13 s-1 for alpha-L-fucosyl fluoride (pH 5.0, 25°C, mutant E266A) [Sulzenbacher 2004]; 1.3 s-1 for p-nitrophenyl alpha-L-fucoside (pH 5.0, 37°C, mutant E66A) [Sulzenbacher 2004]; 1.4 s-1 for alpha-L-fucosyl fluoride (pH 5.0, 25°C, mutant E66A) [Sulzenbacher 2004]; 7.6 s-1 for alpha-L-fucosyl fluoride (pH 5.0, 25°C, wild-type enzyme) [Sulzenbacher 2004]; 14.3 s-1 for p-nitrophenyl alpha-L-fucoside (pH 5.0, 37°C, wild-type enzyme) [Sulzenbacher 2004]; 0.48 s-1 for 4-nitrophenyl-alpha-L-fucopyranoside (40°C, mutant enzyme G226S/T264A/Y267F/L322P) [Osanjo 2007]; 0.48 s-1 for 4-nitrophenyl alpha-L-fucoside (mutant G226S/T264A/Y267F/L322P, at 40°C) [Osanjo 2007]; 0.5 s-1 for 4-nitrophenyl-alpha-L-fucopyranoside (40°C, mutant enzyme T264A/Y267F/L322P) [Osanjo 2007]; 0.5 s-1 for 4-nitrophenyl alpha-L-fucoside (mutant T264A/Y267F/L322P, at 40°C) [Osanjo 2007]; 0.73 s-1 for 4-nitrophenyl-alpha-L-fucopyranoside (40°C, mutant enzyme M210V/Y237H/T264A/Y267F/L322P) [Osanjo 2007]; 0.73 s-1 for 4-nitrophenyl alpha-L-fucoside (mutant M210V/Y237H/T264A/Y267F/L322P, at 40°C) [Osanjo 2007]; 2.7 s-1 for 4-nitrophenyl-alpha-L-fucopyranoside (40°C, mutant enzyme G226S/Y237H/T264A/L322P) [Osanjo 2007]; 2.7 s-1 for 4-nitrophenyl alpha-L-fucoside (mutant G226S/Y237H/T264A/L322P, at 40°C) [Osanjo 2007]; 3.6 s-1 for 4-nitrophenyl-alpha-L-fucopyranoside (40°C, mutant enzyme T264A/L322P) [Osanjo 2007]; 3.6 s-1 for 4-nitrophenyl alpha-L-fucoside (mutant T264A/L322P, at 40°C) [Osanjo 2007]; 4.3 s-1 for 4-nitrophenyl-alpha-L-fucopyranoside (40°C, mutant enzyme M210V/Y237H/T264A/Y267F) [Osanjo 2007]; 4.3 s-1 for 4-nitrophenyl alpha-L-fucoside (mutant M210V/Y237H/T264A/Y267F, at 40°C) [Osanjo 2007]; 5.1 s-1 for 4-nitrophenyl-alpha-L-fucopyranoside (40°C, wild-type enzyme) [Osanjo 2007]; 5.1 s-1 for 4-nitrophenyl alpha-L-fucoside (wild-type, at 40°C) [Osanjo 2007]; 6.4 s-1 for 4-nitrophenyl-alpha-L-fucopyranoside (70°C, mutant enzyme G226S/T264A/Y267F/L322P) [Osanjo 2007]; 6.4 s-1 for 4-nitrophenyl alpha-L-fucoside (mutant G226S/T264A/Y267F/L322P, at 70°C) [Osanjo 2007]; 8.2 s-1 for 4-nitrophenyl-alpha-L-fucopyranoside (70°C, mutant enzyme T264A/Y267F/L322P) [Osanjo 2007]
kcat in Thermotoga maritima: 8.2 s-1 for 4-nitrophenyl alpha-L-fucoside (mutant T264A/Y267F/L322P, at 70°C) [Osanjo 2007]; 14.8 s-1 for 4-nitrophenyl-alpha-L-fucopyranoside (40°C, mutant enzyme Y237H/Y267F/L322P) [Osanjo 2007]; 14.8 s-1 for 4-nitrophenyl alpha-L-fucoside (mutant Y237H/Y267F/L322P, at 40°C) [Osanjo 2007]; 15 s-1 for 4-nitrophenyl-alpha-L-fucopyranoside (40°C, mutant enzyme P196L/Y237H/Y267F) [Osanjo 2007]; 15 s-1 for 4-nitrophenyl-alpha-L-fucopyranoside (40°C, mutant enzyme R147G/L322P) [Osanjo 2007]; 15 s-1 for 4-nitrophenyl-alpha-L-fucopyranoside (40°C, mutant enzyme T264A) [Osanjo 2007]; 15 s-1 for 4-nitrophenyl alpha-L-fucoside (mutant R147G/L322P, mutant P196L/Y237H/Y267F and mutant T264A, at 40°C) [Osanjo 2007]; 20 s-1 for 4-nitrophenyl-alpha-L-fucopyranoside (40°C, mutant enzyme M210V/Y237H/T264A) [Osanjo 2007]; 20 s-1 for 4-nitrophenyl-alpha-L-fucopyranoside (70°C, mutant enzyme M210V/Y237H/T264A/Y267F/L322P) [Osanjo 2007]; 20 s-1 for 4-nitrophenyl alpha-L-fucoside (mutant M210V/Y237H/T264A, at 40°C) [Osanjo 2007]; 20 s-1 for 4-nitrophenyl alpha-L-fucoside (mutant M210V/Y237H/T264A/Y267F/L322P, at 70°C) [Osanjo 2007]; 35 s-1 for 4-nitrophenyl-alpha-L-fucopyranoside (70°C, wild-type enzyme) [Osanjo 2007]; 35 s-1 for 4-nitrophenyl alpha-L-fucoside (wild-type, at 70°C) [Osanjo 2007]; 39 s-1 for 4-nitrophenyl-alpha-L-fucopyranoside (70°C, mutant enzyme G226S/Y237H/T264A/L322P4) [Osanjo 2007]; 39 s-1 for 4-nitrophenyl alpha-L-fucoside (mutant G226S/Y237H/T264A/L322P, at 70°C) [Osanjo 2007]; 50 s-1 for 4-nitrophenyl-alpha-L-fucopyranoside (70°C, mutant enzyme T264A/L322P) [Osanjo 2007]; 50 s-1 for 4-nitrophenyl alpha-L-fucoside (mutant T264A/L322P7, at 70°C) [Osanjo 2007]; 56 s-1 for 4-nitrophenyl-alpha-L-fucopyranoside (70°C, mutant enzyme M210V/Y237H/T264A/Y267F) [Osanjo 2007]; 56 s-1 for 4-nitrophenyl alpha-L-fucoside (mutant M210V/Y237H/T264A/Y267F, at 70°C) [Osanjo 2007]; 65 s-1 for 4-nitrophenyl-alpha-L-fucopyranoside (70°C, mutant enzyme M210V/Y237H/T264A) [Osanjo 2007]; 65 s-1 for 4-nitrophenyl alpha-L-fucoside (mutant M210V/Y237H/T264A, at 70°C) [Osanjo 2007]; 96 s-1 for 4-nitrophenyl-alpha-L-fucopyranoside (70°C, mutant enzyme Y237H/Y267F/L322P) [Osanjo 2007]; 96 s-1 for 4-nitrophenyl alpha-L-fucoside (mutant Y237H/Y267F/L322P, at 70°C) [Osanjo 2007]; 164 s-1 for 4-nitrophenyl-alpha-L-fucopyranoside (70°C, mutant enzyme P196L/Y237H/Y267F) [Osanjo 2007]; 164 s-1 for 4-nitrophenyl alpha-L-fucoside (mutant P196L/Y237H/Y267F, at 70°C) [Osanjo 2007]
kcat in Thermotoga maritima: 169 s-1 for 4-nitrophenyl-alpha-L-fucopyranoside (70°C, mutant enzyme T264A) [Osanjo 2007]; 169 s-1 for 4-nitrophenyl alpha-L-fucoside (mutant T264A, at 70°C) [Osanjo 2007]; 198 s-1 for 4-nitrophenyl-alpha-L-fucopyranoside (70°C, mutant enzyme R147G/L322P) [Osanjo 2007]; 198 s-1 for 4-nitrophenyl alpha-L-fucoside (mutant R147G/L322P, at 70°C) [Osanjo 2007]
Variants in Thermotoga maritima: D2224A (the mutant shows a greatly reduced activity compared with wild-type enzyme) [Tarling 2003]; E266A (the mutant exhibit very low hydrolytic activity with p-nitrophenyl alpha-L-fucoside) [Sulzenbacher 2004]; E66A (the mutant retains ability to catalyse the hydrolysis of p-nitrophenyl alpha-L-fucoside and fucosyl fluorid, the Km value is increase dramatically) [Sulzenbacher 2004]; F59A (slow tight-binding inhibition, affinity for compound 1 comparable to the wild-type level) [Ho 2006]; L191A (slow tight-binding inhibition, kinetics like wild type, affinity for compound 1 comparable to the wild-type level) [Ho 2006]; M225A (slow tight-binding inhibition, kinetics like wild type, affinity for compound 1 comparable to the wild-type level) [Ho 2006]; W58A (instabile) [Ho 2006]; Y267A (affinity for compound 1 comparable to the wild-type level) [Ho 2006]; Y64A (affinity for compound 1 comparable to the wild-type level) [Ho 2006]; G226S/T264A/Y267F/L322P (exhibits a higher kcat than the wild-type) [Osanjo 2007]; G226S/T264A/Y267F/L322P (the transferase/hydrolytic kinetic ratio is 22fold higher compared to wild-type ratio) [Osanjo 2007]; G226S/Y237H/T264A/L322P (no significant modified transglycosylation properties) [Osanjo 2007]; G226S/Y237H/T264A/L322P (the transferase/hydrolytic kinetic ratio is 34fold higher compared to wild-type ratio) [Osanjo 2007]; M210V/Y237H/T264A (exhibits a higher kcat than the wild-type) [Osanjo 2007]; M210V/Y237H/T264A (the transferase/hydrolytic kinetic ratio is 10fold higher compared to wild-type ratio) [Osanjo 2007]; M210V/Y237H/T264A/Y267F (exhibits a lower kcat than the wild-type) [Osanjo 2007]; M210V/Y237H/T264A/Y267F (the transferase/hydrolytic kinetic ratio is 11fold higher compared to wild-type ratio) [Osanjo 2007]; M210V/Y237H/T264A/Y267F/L322P (no significant modified transglycosylation properties) [Osanjo 2007]; M210V/Y237H/T264A/Y267F/L322P (the transferase/hydrolytic kinetic ratio is 31.5fold higher compared to wild-type ratio) [Osanjo 2007]; P196L/Y237H/Y267F (exhibits higher transglycosylation activity than the wild-type) [Osanjo 2007]; P196L/Y237H/Y267F (the transferase/hydrolytic kinetic ratio is 7.5fold higher compared to wild-type ratio) [Osanjo 2007]; R147G/L322P (exhibits higher transglycosylation activity than the wild-type) [Osanjo 2007]; R147G/L322P (the transferase/hydrolytic kinetic ratio is 8.5fold higher compared to wild-type ratio) [Osanjo 2007]; T264A (exhibits higher transglycosylation activity than the wild-type. Causes a reorientation of the amino acids that are in direct contact with the substrates, resulting in a better docking energy) [Osanjo 2007]
Variants in Thermotoga maritima: T264A (the transferase/hydrolytic kinetic ratio is 13fold higher compared to wild-type ratio) [Osanjo 2007]; T264A/L322P (exhibits a higher kcat than the wild-type) [Osanjo 2007]; T264A/L322P (the transferase/hydrolytic kinetic ratio is 20fold higher compared to wild-type ratio) [Osanjo 2007]; T264A/Y267F/L322P (causes a reorientation of the amino acids that are in direct contact with the substrates, resulting in a better docking energy) [Osanjo 2007]; T264A/Y267F/L322P (the transferase/hydrolytic kinetic ratio is 27.5fold higher compared to wild-type ratio) [Osanjo 2007]; Y237H/Y267F/L322P (exhibits a higher kcat than the wild-type) [Osanjo 2007]; Y237H/Y267F/L322P (the transferase/hydrolytic kinetic ratio is 20.5fold higher compared to wild-type ratio) [Osanjo 2007]
Subunits in Thermotoga maritima: hexamer (hexamer of two trimers) [Sulzenbacher 2004]
Molecular weight in Thermotoga maritima: 300000 Da (gel filtration) [Sulzenbacher 2004]
pH optimum in Thermotoga maritima: 4.3 [Tarling 2003]; 5 [Sulzenbacher 2004]
pH range in Thermotoga maritima: 3.7-5.5 (less than 50% of maximal activity above and below) [Tarling 2003]
pH stability in Thermotoga maritima: 3 (rapid inactivation) [Tarling 2003]
Thermal stability in Thermotoga maritima: 60 °C (the enzyme shows no loss of activity after 24 h) [Tarling 2003]
Crystal structure in Thermotoga maritima: the crystal structure of enzyme is determined at 2.5 A resolution by the MAD method [Sulzenbacher 2004]; in complex with iminocyclitol inhibitors. Compounds show time-dependent, slow-binding inhibition. Inhibitors that have an extra substituent at C1 residing at the beta position adopt a product-like 1C4 chair conformation rather than the transition-state 3H4 half-chair conformation [Wu 2010]
Cloning in Thermotoga maritima: through pET21b expression vector [Ho 2006]; expression in Escherichia coli [Osanjo 2007]; into the pET21a vector, transformed into Escherichia coli Novablue cells, into plasmid pBTac2 and expressed in Escherichia coli XL1 blue MRF' [Osanjo 2007]
Purification in Thermotoga maritima: by Ni2+-affinity chromatography [Osanjo 2007]; recombinant [Osanjo 2007]
Application in Thermotoga maritima: medicine (deficiency in enzyme activity is associated with fucosidosis) [Sulzenbacher 2004]
Names used in Thermotoga maritima: alphafuc [Osanjo 2007]; TMalphafuc [Osanjo 2007]; alpha-fuc [Cobucci-Ponzano 2008]; alpha-L-fucosidase [Liu 2009a]

References:
[Piesecki 1992] Piesecki, S.; Alhadeff, J.A. The effect of carbohydrate removal on the properties of human liver alpha-L-fucosidase (1992), Biochim. Biophys. Acta, 1119, 194-200.
[DiCioccio 1982] DiCioccio, R.A.; Barlow, J.J.; Matta, K.L. Substrate specificity and other properties of alpha-L-fucosidase from human serum (1982), J. Biol. Chem., 257, 714-718.
[Chien 1980] Chien, S.F.; Dawson, G. Purification and properties of two forms of human alpha-L-fucosidase (1980), Biochim. Biophys. Acta, 614, 476-488.
[Kress 1980] Kress, B.C.; Freeze, H.H.; Herd, J.K.; Alhadeff, J.A.; Miller, A.L. Purification and characterization of I-cell disease alpha-L-fucosidase (1980), J. Biol. Chem., 255, 955-961.
[Turner 1979] Turner, B.M. Purification and characterization of alpha-L-fucosidase from human placenta. pH-dependent changes in molecular size (1979), Biochim. Biophys. Acta, 578, 325-336.
[Di Matteo 1976] Di Matteo, G.; Orfeo, M.A.; Romeo, G. Human alpha-fucosidase. Purification and properties (1976), Biochim. Biophys. Acta, 429, 527-537.
[Alhadeff 1975] Alhadeff, J.A.; Miller, A.L.; Wenaas, H.; Vedvick, T.; O'Brien, J.S. Human liver alpha-L-fucosidase. Purification, characterization, and immunochemical studies (1975), J. Biol. Chem., 250, 7106-7113.
[Alhadeff 1974] Alhadeff, J.A.; Miller, A.L.; O'Brien, J.S. Purification of human placental alpha-L-fucosidase by affinity chromatography (1974), Anal. Biochem., 60, 424-430.
[Merino-Trigo 2002] Merino-Trigo, A.; Rodriguez-Berrocal, F.J.; de Miguel, E.; Paez de la Cadena, M. Activity and properties of alpha-L-fucosidase are dependent on the state of enterocytic differentiation of HT-29 colon cancer cells (2002), Int. J. Biochem. Cell Biol., 34, 1291-1303.
[Tarling 2003] Tarling, C.A.; He, S.; Sulzenbacher, G.; Bignon, C.; Bourne, Y.; Henrissat, B.; Withers, S.G. Identification of the catalytic nucleophile of the family 29 alpha-L-fucosidase from Thermotoga maritima through trapping of a covalent glycosyl-enzyme intermediate and mutagenesis (2003), J. Biol. Chem., 278, 47394-47399.
[Sulzenbacher 2004] Sulzenbacher, G.; Bignon, C.; Nishimura, T.; Tarling, C.A.; Withers, S.G.; Henrissat, B.; Bourne, Y. Crystal structure of Thermotoga maritima alpha-L-fucosidase. Insights into the catalytic mechanism and the molecular basis for fucosidosis (2004), J. Biol. Chem., 279, 13119-13128.
[Wang 2004] Wang, J.J.; Cao, E.H. Rapid kinetic rate assay of the serum alpha-L-fucosidase in patients with hepatocellular carcinoma by using a novel substrate (2004), Clin. Chim. Acta, 347, 103-109.
[Li 2006] Li, C.; Qian, J.; Lin, J.S. Purification and characterization of alpha-L-fucosidase from human primary hepatocarcinoma tissue (2006), World J. Gastroenterol., 12, 3770-3775.
[Ho 2006] Ho, C.W.; Lin, Y.N.; Chang, C.F.; Li, S.T.; Wu, Y.T.; Wu, C.Y.; Chang, C.F.; Liu, S.W.; Li, Y.K.; Lin, C.H. Discovery of different types of inhibition between the human and thermotoga maritima alpha-fucosidases by fuconojirimycin-based derivatives (2006), Biochemistry, 45, 5695-5702.
[Osanjo 2007] Osanjo, G.; Dion, M.; Drone, J.; Solleux, C.; Tran, V.; Rabiller, C.; Tellier, C. Directed evolution of the alpha-L-fucosidase from Thermotoga maritima into an alpha-L-transfucosidase (2007), Biochemistry, 46, 1022-1033.
[Cobucci-Ponzano 2008] Cobucci-Ponzano, B.; Conte, F.; Rossi, M.; Moracci, M. The alpha-L: -fucosidase from Sulfolobus solfataricus (2008), Extremophiles, 12, 61-68.
[Intra 2007] Intra, J.; Perotti, M.E.; Pavesi, G.; Horner, D. Comparative and phylogenetic analysis of alpha-L-fucosidase genes (2007), Gene, 392, 34-46.
[Venditti 2007] Venditti, J.J.; Donigan, K.A.; Bean, B.S. Crypticity and functional distribution of the membrane associated alpha-L-fucosidase of human sperm (2007), Mol. Reprod. Dev., 74, 758-766.
[Liu 2009a] Liu, S.W.; Chen, C.S.; Chang, S.S.; Mong, K.K.; Lin, C.H.; Chang, C.W.; Tang, C.Y.; Li, Y.K. Identification of essential residues of human alpha-L-fucosidase and tests of its mechanism (2009), Biochemistry, 48, 110-120.
[Venditti 2008] Venditti, J.J.; Bean, B.S. Stabilization of membrane-associated alpha-l-fucosidase by the human sperm equatorial segment (2008), Int. J. Androl., 32, 556-562.
[Ali 2008] Ali, S.; Jenkins, Y.; Kirkley, M.; Dagkalis, A.; Manivannan, A.; Crane, I.J.; Kirby, J.A. Leukocyte extravasation: an immunoregulatory role for alpha-L-fucosidase? (2008), J. Immunol., 181, 2407-2413.
[Matsumoto 2009] Matsumoto, K.; Shimizu, C.; Arao, T.; Andoh, M.; Katsumata, N.; Kohno, T.; Yonemori, K.; Koizumi, F.; Yokote, H.; Aogi, K.; Tamura, K.; Nishio, K.; Fujiwara, Y. Identification of predictive biomarkers for response to trastuzumab using plasma FUCA activity and N-glycan identified by MALDI-TOF-MS (2009), J. Proteome Res., 8, 457-462.
[Wu 2010] Wu, H.; Ho, C.; Ko, T.; Popat, S.; Lin, C.; Wang, A. Structural basis of alpha-fucosidase inhibition by iminocyclitols with Ki values in the micro- to picomolar range (2010), Angew. Chem. Int. Ed. Engl., 49, 337-340.
[Liu 2009b] Liu, T.W.; Ho, C.W.; Huang, H.H.; Chang, S.M.; Popat, S.D.; Wang, Y.T.; Wu, M.S.; Chen, Y.J.; Lin, C.H. Role for alpha-L-fucosidase in the control of Helicobacter pylori-infected gastric cancer cells (2009), Proc. Natl. Acad. Sci. USA, 106, 14581-14586.
[Cheng 2015] Cheng, T.; Tu, S.; Chen, L.; Chen, M.; Chen, W.; Lin, Y.; Ho, C.; Lin, S.; Wu, C.; Ho, Y. Down-regulation of ?-L-fucosidase 1 expression confers inferior survival for triple-negative breast cancer patients by modulating the glycosylation status of the tumor cell surface. (2015), Oncotarget, 6, 21283-21300.
[Han 2018] Han, X.; Shokri Kojori, H.; Leblanc, R.; Kim, S. Ultrasensitive plasmonic biosensors for real-time parallel detection of alpha-L-fucosidase and cardiac-troponin-I in whole human blood (2018), Anal. Chem., 90, 7795-7799 .
[Guzman-Rodriguez 2018] Guzman-Rodriguez, F.; Alatorre-Santamaria, S.; Gomez-Ruiz, L.; Rodriguez-Serrano, G.; Garcia-Garibay, M.; Cruz-Guerrero, A. Improvement of the transfucosylation activity of alpha-L-fucosidase from Thermotoga maritima for the synthesis of fucosylated oligosaccharides in the presence of calcium and sodium (2018), Extremophiles, 22, 889-894 .
[Zhang 2015] Zhang, S.Y.; Lin, B.D.; Li, B.R. Evaluation of the diagnostic value of alpha-L-fucosidase, alpha-fetoprotein and thymidine kinase 1 with ROC and logistic regression for hepatocellular carcinoma (2015), FEBS open bio, 5, 240-244 .